Ortholog: transmembrane protease serine 11C
KEGG ortholog K14359
Symbol: TMPRSS11C
EC: 3.4.21.-

[Functional classification]
* KEGG Orthology (KO) > Brite Hierarchies > Protein families: metabolism > Peptidases and inhibitors
* Peptidases and inhibitors > Serine peptidases > Family S1: chymotrypsin family

[Genes in model organisms]
* Mus musculus (house mouse): Tmprss11c
* Rattus norvegicus (rat): Tmprss11c

[References]
* Stallmach R and Gloor SM. Neurobin/TMPRSS11c, a novel type II transmembrane serine protease that cleaves fibroblast growth factor-2 in vitro. Biochem J 412:81-91 (2008) PMID:18215125
